Reaction: S-(chloromethyl)glutathione(1-) (MNXM169038) + H(+) (MNXM1) + chloride (MNXM735978) = dichloromethane (MNXM3262) + glutathione (MNXM490899)
Mass and charge balanced.

The same reaction in each source database:
- SABIO-RK: Reduced glutathione + Dichloromethane = HCl + S-Chloromethyl glutathione

Names: glutathione transferase
EC numbers: 2.5.1.18 (glutathione transferase)
Source identifiers: SABIO-RK 10409
MetaNetX MNXR129693
